Organism: Homo sapiens

Regulation collected from pathway and interaction resources:
1. CAMKK1 (Calcium/calmodulin-dependent protein kinase kinase 1) activates [this gene product] [HPRD, Kinexus, PhosphoPoint, PhosphoSite, SIGNOR, Wang, dbPTM, iPTMnet, phosphoELM; PMID 7615569, 8621423, 9705275, 15143065, 15262966, 8702940, 9163534, 9822657, 15769749, 19506079, 10770941]
2. CAMKK2 (Calcium/calmodulin-dependent protein kinase kinase 2) activates [this gene product] [CA1, Cui2007, HPRD, KEGG, Kinexus, PhosphoPoint, PhosphoSite, RLIMS-P, SIGNOR, Wang, dbPTM, iPTMnet, phosphoELM; PMID 7642608, 8631893, 11395482, 9822657, 15143065, 7615569, 8621423, 8636117, 8702940, 15262966, 19506079]
3. CAMK1 (Calcium/calmodulin-dependent protein kinase type 1) acts on [this gene product] [Cui2007, HPRD, PhosphoPoint, PhosphoSite, Wang, phosphoELM; PMID 15143065, 7615569, 8621423, 8702940, 9822657]
4. [this gene product] ([this gene product]) acts on [this gene product] [HPRD, HPRD-phos, Kinexus, dbPTM, iPTMnet, phosphoELM; PMID 17192257, 19413330, 8340352, 8636117, 8702940]
5. PPM1F (Protein phosphatase 1F) inhibits [this gene product] [CA1, Cui2007, DEPOD, SIGNOR, Wang; PMID 10814834, 15680915, 11726284]
6. CALM1 (Calmodulin-1) activates [this gene product] [CA1, Cui2007, DIP, KEGG-MEDICUS, Wang; PMID 8340352, 20668654]
7. CALM2 (Calmodulin-2) activates [this gene product] [CA1, Cui2007, DIP, KEGG-MEDICUS, Wang; PMID 8340352, 20668654]
8. CALM3 (Calmodulin-3) activates [this gene product] [CA1, Cui2007, DIP, KEGG-MEDICUS, Wang; PMID 8340352, 20668654]
9. PPP2R5C (Serine/threonine-protein phosphatase 2A 56 kDa regulatory subunit gamma isoform) inhibits [this gene product] [CA1, Cui2007, Wang; PMID 15143065, 9596578]
10. CAMK2A (Calcium/calmodulin-dependent protein kinase type II subunit alpha) acts on [this gene product] [Kinexus; PMID 8636117]
11. PPM1E (Protein phosphatase 1E) acts on [this gene product] [DEPOD, Reactome; PMID 11726284]
12. PPP2CA (Serine/threonine-protein phosphatase 2A catalytic subunit alpha isoform) acts on [this gene product] [DEPOD; PMID 8530476]
13. PPP2CB (Serine/threonine-protein phosphatase 2A catalytic subunit beta isoform) acts on [this gene product] [DEPOD; PMID 8530476]
14. PPP3R1 (Calcineurin subunit B type 1) inhibits [this gene product] [CA1; PMID 10085155]
15. Signalling regulators without a cited paper, each activates [this gene product]: CALML6 [KEGG, Wang]; CAMK2B, CTNNB1, PLCG1 [Wang]
16. Signalling regulators without a cited paper, each inhibits [this gene product]: PPP3CA [Wang]
17. FOXP3 (Forkhead box protein P3) regulates transcription of [this gene product] [HTRIdb; PMID 20554955]
18. hsa-miR-185 targets the mRNA of [this gene product] [miRTarBase; PMID 24014023]
19. Small molecules without a cited paper, each acts on [this gene product]: 60750 [CancerDrugsDB]
20. Phosphorylation at Ser8 by CAMKK2 [KEA; PMID 8636117]
21. Phosphorylation at Ser12 by [this gene product] [BEL-Large-Corpus, KEA; PMID 8702940, 11096122]; CAMKK1 [PhosphoSite]
22. Phosphorylation at Ser13 by [this gene product] [KEA; PMID 8702940]; CAMKK1 [PhosphoSite]
23. Phosphorylation at Ser15 by CAMKK2 [KEA; PMID 8636117]
24. Phosphorylation at Thr200 by CAMKK1 [HPRD, KEA, PhosphoSite, RLIMS-P, SIGNOR, dbPTM, phosphoELM; PMID 15143065, 7615569, 8621423, 8702940, 9163534, 9822657, 15262966, 15769749, 19506079]; CAMKK2 [HPRD, KEA, PhosphoSite, RLIMS-P, SIGNOR, dbPTM, phosphoELM; PMID 15143065, 7615569, 8621423, 8702940, 9163534, 9822657, 15262966, 15769749, 19506079]; CAMK1 [HPRD, KEA, PhosphoSite, phosphoELM; PMID 15143065, 7615569, 8621423, 8702940, 9822657]
25. Phosphorylation at Ser336 by [this gene product] [KEA; PMID 8636117]
26. Phosphorylation at Ser337 by CAMK2A [KEA; PMID 8636117]
27. Phosphorylation at Ser341 by [this gene product] [HPRD, KEA, PhosphoSite, phosphoELM; PMID 17192257]; CAMK2A [KEA; PMID 8636117]
28. Phosphorylation at Ser345 by CAMK2A [KEA; PMID 8636117]
29. Phosphorylation at Ser360 by [this gene product] [HPRD, KEA, PhosphoSite, phosphoELM; PMID 17192257, 19413330]

Intercellular roles and location: intracellular, receptor
SIGNOR pathways: Thyroid Hormone Metabolism
NetPath pathways: Advanced glycation end-products (AGE/RAGE); Brain-derived neurotrophic factor (BDNF); Notch

Target: CAMK4
Identifier: Q16566
Protein name: Calcium/calmodulin-dependent protein kinase type IV